Equation: (+)-ecgonone + S-adenosyl-L-methionine = ecgonone methyl ester + S-adenosyl-L-homocysteine
Participants:
- (+)-ecgonone [(+)-ecgonone zwitterion]: CHEBI:234007; formula C9H13NO3, charge 0; SMILES C[NH+]1[C@H]2CC[C@@H]1[C@@H](C(=O)[O-])C(=O)C2
- S-adenosyl-L-methionine [S-adenosyl-L-methionine zwitterion]: CHEBI:59789; formula C15H23N6O5S, charge 1; SMILES C[S+](CC[C@H]([NH3+])C(=O)[O-])C[C@H]1O[C@@H](n2cnc3c(N)ncnc32)[C@H](O)[C@@H]1O
- ecgonone methyl ester [ecgononium methyl ester(1+)]: CHEBI:66941; formula C10H16NO3, charge 1; SMILES COC(=O)[C@H]1C(=O)C[C@@H]2CC[C@H]1[NH+]2C
- S-adenosyl-L-homocysteine [S-adenosyl-L-homocysteine zwitterion]: CHEBI:57856; formula C14H20N6O5S, charge 0; SMILES Nc1ncnc2c1ncn2[C@@H]1O[C@H](CSCC[C@H]([NH3+])C(=O)[O-])[C@@H](O)[C@H]1O
Reaction SMILES (left to right): [H][C@]12CC[C@]([H])([C@@H](C(=O)[O-])C(=O)C1)[NH+]2C.C[S+](CC[C@H]([NH3+])C(=O)[O-])C[C@H]1O[C@@H](N2C=NC3=C2N=CN=C3N)[C@H](O)[C@@H]1O>>[H][C@]12CC[C@]([H])([C@@H](C(=O)OC)C(=O)C1)[NH+]2C.NC1=NC=NC2=C1N=CN2[C@@H]1O[C@H](CSCC[C@H]([NH3+])C(=O)[O-])[C@@H](O)[C@H]1O
Status: approved, chemically balanced.

Enzymes curated in Swiss-Prot (2 proteins, 2 organisms):
- Erythroxylum coca (Coca plant): MPOBMT (A0A9E9KUV1; physiological direction left-to-right; experimental; PMID:36442128)
- Erythroxylum novogranatense (Peruvian coca) (Erythroxylum coca var. novogranatense): MPOBMT (A0A9E8M4E3; physiological direction left-to-right; experimental; PMID:36376019, PMID:37068250)

Literature: PMID:36376019

Enzyme classification: EC 2.1.1.403, methylecgonone synthase
Cross-references: MetaCyc RXN-9203; KEGG R13502
Rhea entry RHEA:85367.
